# Saturated fatty aldehydes

SwissLipids class SLM:000508856.
Parent class: Fatty aldehydes
Formula: CHOR
SMILES: *C([H])=O
ChEBI: CHEBI:133249
Lipid structures in the class: 20